Organism: Saccharomyces cerevisiae S288C
Assembly: Heterotetramer

Components:
- YKT6 (Synaptobrevin homolog YKT6, UniProt P36015), 1 copy
- GOS1 (Golgi SNAP receptor complex member 1, UniProt P38736), 1 copy
- SFT1 (Protein transport protein SFT1, UniProt P43682), 1 copy
- SED5 (Integral membrane protein SED5, UniProt Q01590), 1 copy

Evidence: physical interaction evidence used in manual assertion (ECO:0000353); intact:EBI-2643033
References: PMID 16912714, PMID 12802061, PMID 11959998

Complex: Golgi SNARE complex SED5-GOS1-SFT1-YKT6
Complex Portal accession: CPX-1855

SNARE complex required for fusion of endoplasmic reticulum-derived vesicles at the cis-Golgi cisternae. Mediates membrane fusion through the spontaneous assembly of four complementary SNARE (soluble N-ethylmaleimide-sensitive factor attachment protein receptors) motifs. SNAREs bind to each other in-trans, that is, with SNAREs anchored in each apposed tethered membrane. The assembly process leads to a tight connection between the linked membranes and initiates membrane fusion.

Properties: When interacting sets of SNAREs are combined, the SNARE motifs spontaneously associate to form elongated coiled coils of four intertwined, parallel alpha-helices (a SNAREpin), with each helix being provided by a different SNARE motif. The centre of the bundle contains 16 stacked layers of interacting side chains. These layers are largely hydrophobic, except for a central 0 layer that contains three highly conserved glutamine (Q) residues and one highly conserved arginine (R) residue. SNARE motifs are classified into Qa-, Qb-, Qc- and R-SNAREs and the hetero-oligomeric SNARE complexes that drive membrane fusion require that each parallel four-helix bundles is invariant and contains one each of the Qa-, Qb-, Qc- and R-SNAREs.

Gene Ontology: Golgi cis cisterna membrane (GO:1990674); endoplasmic reticulum membrane (GO:0005789); intracellular protein transport (GO:0006886); SNARE complex (GO:0031201); endoplasmic reticulum to Golgi vesicle-mediated transport (GO:0006888); vesicle fusion (GO:0006906); vesicle fusion with Golgi apparatus (GO:0048280)